CTP biosynthesis via de novo pathway in Chlamydia trachomatis serovar L2b (strain UCH-1/proctitis)

Class: Pyrimidine metabolism

Sub-pathway: CTP from UDP
Step 2 of 2: CTP synthase, gene pyrG (CTLon_0430), UniProt B0BBG3, EC 6.3.4.2
  UTP + L-glutamine + ATP + H2O = CTP + L-glutamate + ADP + phosphate + 2 H(+) [RHEA:26426]
  L-glutamine + H2O = L-glutamate + NH4(+) [RHEA:15889]
  UTP + NH4(+) + ATP = CTP + ADP + phosphate + 2 H(+) [RHEA:16597]
  Regulation: Allosterically activated by GTP, when glutamine is the substrate; GTP has no effect on the reaction when ammonia is the substrate. The allosteric effector GTP functions by stabilizing the protein conformation that binds the tetrahedral intermediate(s) formed during glutamine hydrolysis. Inhibited by the product CTP, via allosteric rather than competitive inhibition.
  Function: Catalyzes the ATP-dependent amination of UTP to CTP with either L-glutamine or ammonia as the source of nitrogen. Regulates intracellular CTP levels through interactions with the four ribonucleotide triphosphates.
  Evidence for the pathway: by sequence model
